SMIM9 (Homo sapiens): relations recorded in Comparative Toxicogenomics Database

SMIM9 is affected by benzo[a]pyrene [PMID 27901495]; bisphenol A [PMID 31601247].